Reactions of EC class 1.11.2 outside named pathways (BKMS-react)

- myeloperoxidase (EC 1.11.2.2): Cl- + H2O2 + H+ = HClO + H2O
   note: This is a partial reaction of |FRAME: CHLORIDE-PEROXIDASE-RXN "EC 1.11.1.10, chloride peroxygenase"|.; natural substrates
   ids: MetaCyc RXN-11818; BRENDA BR49413
- fatty-acid peroxygenase (EC 1.11.2.4): fatty acid + H2O2 = 3- or 2-hydroxy fatty acid + H2O
   note: natural substrates, generic
   ids: MetaCyc RXN-11820; BRENDA BR49415
-  (EC 1.11.2.M1): indole + H2O2 = 2-oxindole + H2O
   note: natural substrates
   ids: MetaCyc RXN-16823; BRENDA BS231260
- unspecific peroxygenase (EC 1.11.2.1): 2,6-dimethoxyphenol + dioxygen = 3,3,5,5'-tetramethoxydiphenoquinone + H2O
   note: natural substrates
   ids: MetaCyc RXN-17944; SABIO-RK 14811,15771; BRENDA BS260326,BS387106
- myeloperoxidase (EC 1.11.2.2): donor + H2O2 = oxidized donor + 2 H2O
   note: natural substrates, generic
   ids: KEGG R03532; MetaCyc RXN-8667; BRENDA BR40493
- unspecific peroxygenase (EC 1.11.2.1): RH + H2O2 = ROH + H2O
   note: natural substrates
   ids: BRENDA BR49403
- plant seed peroxygenase (EC 1.11.2.3): (9Z)-Octadecenoic acid + Lipid hydroperoxide <=> 9,10-Epoxystearate + Alcohol
   note: natural substrates
   ids: 
- plant seed peroxygenase (EC 1.11.2.3): 18-Hydroxyoleate + Lipid hydroperoxide <=> 9,10-Epoxy-18-hydroxystearate + Alcohol
   note: natural substrates
   ids: 
- fatty-acid peroxygenase (EC 1.11.2.4): Fatty acid + Hydrogen peroxide <=> alpha-Hydroxy fatty acid + H2O
   note: natural substrates
   ids: 
- fatty-acid peroxygenase (EC 1.11.2.4): Fatty acid + Hydrogen peroxide <=> 3-Hydroxy fatty acid + H2O
   note: natural substrates
   ids: 
- unspecific peroxygenase (EC 1.11.2.1): organic molecule + hydrogen peroxide = alcohol + H2O
   note: natural substrates
   ids: MetaCyc RXN-11814
-  (EC 1.11.2): organic molecule + hypochlorous acid = organochlorine compound + H2O
   note: This is a partial reaction of |FRAME: CHLORIDE-PEROXIDASE-RXN "EC 1.11.1.10, chloride peroxygenase"|.; natural substrates
   ids: MetaCyc RXN-11817
- plant seed peroxygenase (EC 1.11.2.3): organic molecule + organic hydroperoxide = alcohol
   note: natural substrates
   ids: MetaCyc RXN-11819
- plant seed peroxygenase (EC 1.11.2.3): 9(S)-HpOTre + linoleate = 9(S)-HOTrE + (12Z)-9,10-epoxyocta-dec-12-enoate
   note: natural substrates
   ids: MetaCyc RXN-12659
-  (EC 1.11.2.M1): indole + hydrogen peroxide = indolin-3-one + H2O
   note: natural substrates
   ids: MetaCyc RXN-16824
- unspecific peroxygenase (EC 1.11.2.1): ethylbenzene + H2O2 = 1-phenylethanol + H2O
   note: natural substrates
   ids: BRENDA BS426392
- myeloperoxidase (EC 1.11.2.2): serotonin + H2O2 + H+ = tryptamine dione + H2O
   note: natural substrates
   ids: BRENDA BS440400
- myeloperoxidase (EC 1.11.2.2): I- + H2O2 + H+ = HOI + H2O
   note: natural substrates
   ids: BRENDA BS413416
- myeloperoxidase (EC 1.11.2.2): urate + H2O2 = 5-hydroxyisourate + H2O
   note: natural substrates
   ids: BRENDA BS413651
- myeloperoxidase (EC 1.11.2.2): Cl- + H2O2 + H+ + taurine + H+ = taurine monochloroamine + 2 H2O
   note: natural substrates
   ids: BRENDA BS413326
- plant seed peroxygenase (EC 1.11.2.3): R1H + R2OOH = R1OH + R2OH
   note: natural substrates, generic
   ids: BRENDA BR49414
- myeloperoxidase (EC 1.11.2.2): monochlorodimedon + Cl- = dichlorodimedon
   note: natural substrates
   ids: BRENDA BS413464
- plant seed peroxygenase (EC 1.11.2.3): linoleic acid + tert-butyl hydroperoxide = 9,10-epoxy-octadecanoic acid + tert-butanol
   note: natural substrates
   ids: BRENDA BS413452
- plant seed peroxygenase (EC 1.11.2.3): 2 linolenic acid + 3 tert-butyl hydroperoxide = (12Z,15Z)-9-epoxyoctadec-12,15-dienoic acid + (12Z)-9,15-diepoxyoctadec-12-enoic acid + 3 tert-butanol
   note: natural substrates
   ids: BRENDA BS413453
- myeloperoxidase (EC 1.11.2.2): donor + HOCl = oxidized donor + Cl-
   note: natural substrates, generic
   ids: BRENDA BS375112
- myeloperoxidase (EC 1.11.2.2): Br- + H2O2 = hypobromous acid + H2O
   note: natural substrates
   ids: BRENDA BS386388